Organism: Acanthamoeba polyphaga mimivirus (APMV)

Member: Probable 7-dehydrocholesterol reductase, gene DHCR7 (MIMI_R807), UniProt Q5UQI4, EC 1.3.1.21
  cholesterol + NADP(+) = 7-dehydrocholesterol + NADPH + H(+) [RHEA:23984]
  Location: Membrane; Multi-pass membrane protein

Pathway: cholesterol biosynthesis (steroid biosynthesis) in Acanthamoeba polyphaga mimivirus (APMV).
